# Helicase
Organism: Homo sapiens
Source: UniProt keyword, keyword

Members (128):
- AQR, ASCC3, ATRX, BLM, BRIP1, BTAF1, DDX1, DDX10, DDX11, DDX11L8, DDX12P, DDX17, DDX18, DDX19A, DDX19B, DDX20, DDX21, DDX23, DDX24, DDX25, DDX27, DDX28, DDX31, DDX39A, DDX39B, DDX3X, DDX3Y, DDX4, DDX41, DDX42, DDX43, DDX46, DDX47, DDX49, DDX5, DDX50, DDX51, DDX52, DDX53, DDX54, DDX55, DDX56, DDX59, DDX6, DDX60, DDX60L, DHX15, DHX16, DHX29, DHX30
- DHX32, DHX33, DHX34, DHX35, DHX36, DHX37, DHX38, DHX40, DHX57, DHX58, DHX8, DHX9, DICER1, DNA2, EIF4A1, EIF4A2, EIF4A3, EP400, ERCC2, ERCC3, ERCC6, ERCC6L, ERCC6L2, FANCM, FBH1, G3BP1, HELB, HELLS, HELQ, HELZ, HELZ2, HFM1, HLTF, IFIH1, IGHMBP2, MCM2, MCM3, MCM4, MCM5, MCM6, MCM7, MCM8, MCM9, MOV10, MOV10L1, MTREX, NAV2, PIF1, POLQ, RAD54B
- RAD54L, RAD54L2, RECQL, RECQL4, RECQL5, RIGI, RTEL1, RUVBL1, RUVBL2, SETX, SHPRH, SKIC2, SLFN11, SMARCAD1, SNRNP200, SRCAP, SUPV3L1, TDRD12, TDRD9, TTF2, TWNK, UPF1, WRN, XRCC5, XRCC6, YTHDC2, ZGRF1, ZRANB3